Organism: Danio rerio

Receptors in cell-cell communication lists:
- NRP1_PLXNA4: listed by CellChatDB; SEMA3 signalling; secreted signaling; PMID 27533782
- NRP2_PLXNA4: listed by CellChatDB; SEMA3 signalling; secreted signaling; PMID 27533782
- nrp1a (Neuropilin-1a): listed by ConnectomeDB2025; PMID 15456815, 27799363
- nrp1a+plxna1a: listed by CellChatDB; SEMA3 signalling; secreted signaling; PMID 27533782
- nrp1a+plxna2: listed by CellChatDB; SEMA3 signalling; secreted signaling; PMID 27533782
- nrp1a+plxna3: listed by CellChatDB; SEMA3 signalling; secreted signaling; PMID 27533782
- nrp2a: listed by ConnectomeDB2025; PMID 15456815
- nrp2a+plxna1a: listed by CellChatDB; SEMA3 signalling; secreted signaling; PMID 27533782
- nrp2a+plxna2: listed by CellChatDB; SEMA3 signalling; secreted signaling; PMID 27533782
- nrp2a+plxna3: listed by CellChatDB; SEMA3 signalling; secreted signaling; PMID 27533782
- nrp2b+plxna1a: listed by CellChatDB; SEMA3 signalling; secreted signaling; PMID 27533782
- nrp2b+plxna2: listed by CellChatDB; SEMA3 signalling; secreted signaling; PMID 27533782
- nrp2b+plxna3: listed by CellChatDB; SEMA3 signalling; secreted signaling; PMID 27533782
- plxnb3: listed by ConnectomeDB2025; PMID 38628398
- plxnd1: listed by ConnectomeDB2025; PMID 26243191, 27799363

Ligand: sema3d
Protein name: Semaphorin-3D